A KEGG ortholog group

## Reactions catalysed
  S-Adenosyl-L-methionine + L-Noradrenaline <=> S-Adenosyl-L-homocysteine + L-Normetanephrine (R02534)
  S-Adenosyl-L-methionine + L-Adrenaline <=> S-Adenosyl-L-homocysteine + L-Metanephrine (R02920)
  S-Adenosyl-L-methionine + 3,4-Dihydroxyphenylacetate <=> S-Adenosyl-L-homocysteine + Homovanillate (R03304)
  S-Adenosyl-L-methionine + Dopamine <=> S-Adenosyl-L-homocysteine + 3-Methoxytyramine (R04301)
  2-Hydroxyestrone + S-Adenosyl-L-methionine <=> 2-Methoxyestrone + S-Adenosyl-L-homocysteine (R04762)
  2-Hydroxyestradiol + S-Adenosyl-L-methionine <=> 2-Methoxy-17beta-estradiol + S-Adenosyl-L-homocysteine (R04764)
  S-Adenosyl-L-methionine + 3,4-Dihydroxyphenylethyleneglycol <=> S-Adenosyl-L-homocysteine + 3-Methoxy-4-hydroxyphenylethyleneglycol (R04881)
  S-Adenosyl-L-methionine + 3,4-Dihydroxymandelate <=> S-Adenosyl-L-homocysteine + 3-Methoxy-4-hydroxymandelate (R04887)

## Pathways
  Steroid hormone biosynthesis (map00140)
  Tyrosine metabolism (map00350)
  Betalain biosynthesis (map00965)
  Metabolic pathways (map01100)
  Dopaminergic synapse (map04728)

## Diseases
  Deafness, autosomal recessive (H00605)
  Schizophrenia (H01649)

## Functional classification
  KEGG Orthology (KO) > Brite Hierarchies > Protein families: signaling and cellular processes > Cilium and associated proteins
  KEGG Orthology (KO) > Brite Hierarchies > Protein families: signaling and cellular processes > Exosome
  Enzymes > 2. Transferases > 2.1  Transferring one-carbon groups > 2.1.1  Methyltransferases > 2.1.1.6  this ortholog
  Cilium and associated proteins > Other cilia and associated proteins > Stereociliary proteins
  Exosome > Exosomal proteins > Exosomal proteins of breast cancer cells

Name of this ortholog: catechol O-methyltransferase
KEGG ortholog K00545
Symbol: COMT, TOMT
EC: 2.1.1.6

## Genes in model organisms
  Homo sapiens (human): TOMT, COMT, LRTOMT
  Mus musculus (house mouse): Comt, Tomt
  Rattus norvegicus (rat): Comt, Tomt
  Danio rerio (zebrafish): tomt, comta, comtb
  Schizosaccharomyces pombe (fission yeast): cmt1, cmt2
  Mycobacterium tuberculosis H37Rv: Rv1703c

## Cross-references
  COG: COG4122
  GO: 0016206

## References
  Bonifacio MJ et al. Catechol-O-methyltransferase and its inhibitors in Parkinson's disease. CNS Drug Rev 13:352-79 (2007) doi:10.1111/j.1527-3458.2007.00020.x
  Du X et al. A catechol-O-methyltransferase that is essential for auditory function in mice and humans. Proc Natl Acad Sci U S A 105:14609-14 (2008) doi:10.1073/pnas.0807219105
  Lee S et al. Structural and biochemical characterization of Rv0187, an O-methyltransferase from Mycobacterium tuberculosis. Sci Rep 9:8059 (2019) doi:10.1038/s41598-019-44592-7
